rno-miR-129-5p
Rattus norvegicus, miRTarBase

Content: experimentally tested microRNA to target interactions; genes are those of the organism named

Repressed targets with strong evidence (1):
- Cdk6 (cyclin-dependent kinase 6): qRT-PCR, Western blot; PMID 26946427
